Variant: ANO6 mutation
KEGG variant 196527v1, Homo sapiens
Type: Loss of function
Gene: ANO6  anoctamin-6 isoform a

[Variations]
mutations; OmimVar: 608663

[Networks]
Efferocytosis (nt06535)

[Diseases]
Scott syndrome (H01162)

[References]
Suzuki J et al. Calcium-dependent phospholipid scrambling by TMEM16F. Nature 468:834-8 (2010) PMID:21107324
